CCAR2 (KIAA1967)
Signalling relations curated in SPIKE. Organism: Homo sapiens.

Upstream: ATR regulates (effect not stated) CCAR2 by phosphorylation. Stokes et al (Comb Lab) [Stokes 2007, PMID 18077418]
Upstream: ATM regulates (effect not stated) CCAR2 by phosphorylation. Shelly [Matsuoka 2007, PMID 17525332]
Interacts with: MAGEA6 (Y2H) [PMID 17145710, 17353931]; MAGED1 (Y2H) [PMID 17145710, 17353931]; NEK6 (Y2H) [PMID 17145710, 17353931]; RELA (Y2H) [PMID 14743216, 17145710]; RELB (Y2H) [PMID 14743216, 17145710]; ACTR3B (Y2H) [PMID 17145710, 17353931]; PTP4A3 (Y2H) [PMID 17145710]; WRAP73 (Y2H) [PMID 17145710, 17353931]; NELFCD (IP) [PMID 17353931]; RAB5IF (Y2H) [PMID 17145710]; TRADD (Y2H) [PMID 14743216, 17145710]; PHLDA3 (Y2H) [PMID 17145710]; SF3A2 [PMID 17332742]; TAB2 (Y2H) [PMID 14743216, 17145710]; VHL (Y2H) [PMID 17145710]; IKBKB (Y2H) [PMID 14743216, 17145710]; MAP3K3 (Y2H) [PMID 14743216, 17145710]; EIPR1 (Y2H) [PMID 17145710]; CCNA1 (Y2H) [PMID 17145710, 17353931]; IKBKE (Y2H) [PMID 17145710]; CIAO1 (Y2H) [PMID 17145710, 17353931]; NFKBIB (Y2H) [PMID 17145710]; NFKB2 (Y2H) [PMID 14743216, 17145710]; NFKB1 (IP) [PMID 14743216]; MYC (IP) [PMID 17353931]
Interacts with: GSTK1 (Y2H) [PMID 17145710, 17353931]